Organism: Streptococcus pneumoniae serotype 19F (strain G54)

Sub-pathway: D-tagatose 6-phosphate from D-galactose 6-phosphate
Step 1 of 1: Galactose-6-phosphate isomerase subunit LacA, gene lacA (SPG_1088), UniProt B5E4T2, EC 5.3.1.26
  aldehydo-D-galactose 6-phosphate = keto-D-tagatose 6-phosphate [RHEA:13033]
  Evidence for the pathway: by sequence model
Step 1 of 1: Galactose-6-phosphate isomerase subunit LacB, gene lacB (SPG_1087), UniProt B5E4T1, EC 5.3.1.26
  aldehydo-D-galactose 6-phosphate = keto-D-tagatose 6-phosphate [RHEA:13033]
  Evidence for the pathway: by sequence model

Pathway: D-galactose 6-phosphate degradation (carbohydrate metabolism) in Streptococcus pneumoniae serotype 19F (strain G54).
